Calvin cycle in Secale cereale (Rye)

Class: Carbohydrate biosynthesis

Member: Triosephosphate isomerase, chloroplastic, UniProt P46225, EC 5.3.1.1
  D-glyceraldehyde 3-phosphate = dihydroxyacetone phosphate [RHEA:18585]
  Location: Plastid, chloroplast
